Organism: Homo sapiens

Regulation collected from pathway and interaction resources:
- FOXP3 (Forkhead box protein P3) regulates transcription of [this gene product] [HTRIdb; PMID 20554955]
- Binding partners, no direction known: SUN1 [HINT, IntAct; PMID 38291267]; YWHAE [SPIKE; PMID 20936779]; YWHAZ [SPIKE; PMID 20936779]

Intercellular roles and location: intracellular, transmembrane, transmembrane predicted

Target: IRAG2
Identifier: Q12912
Protein name: Inositol 1,4,5-triphosphate receptor associated 2